Relations of Homo sapiens PRMT7 in HumanCyc, through Pathway Commons
These relations were computed from reaction records, so a cited paper may support only one of the underlying steps.

PRMT7 catalyses a step that follows the step catalysed by ADPRH [PMID 15044439]; KDM3A [PMID 15044439, 16603237, 27337104]; KDM5C [PMID 15044439, 27337104]; KDM6B [PMID 15044439, 27337104]; MAT1A [PMID 9175157, 15044439]; MAT2A [PMID 9175157, 15044439]; MAT2B [PMID 9175157, 15044439]; PARK7 [PMID 15044439, 25416785].
PRMT7 catalyses a step that precedes the step catalysed by AHCY [PMID 15044439, 18769049]; AHCYL1 [PMID 15044439]; AHCYL2 [PMID 15044439].
PRMT7 controls consumption of S-adenosyl-L-methionine zwitterion [PMID 15044439, 17898714, 18079182, 22231400, 23671120].
PRMT7 controls production of S-adenosyl-L-homocysteine zwitterion [PMID 15044439, 17898714, 18079182, 22231400, 23671120].